Ortholog: doublecortin-like kinase 3
KEGG ortholog K17530
Symbol: DCLK3
EC: 2.7.11.1

[Functional classification]
- KEGG Orthology (KO) > Brite Hierarchies > Protein families: metabolism > Protein kinases
- Enzymes > 2. Transferases > 2.7  Transferring phosphorus-containing groups > 2.7.11  Protein-serine/threonine kinases > 2.7.11.1  non-specific serine/threonine protein kinase
- Protein kinases > Serine/threonine kinases: CAMK group > DCAMKL family

[Genes in model organisms]
- Homo sapiens (human): DCLK3
- Mus musculus (house mouse): Dclk3
- Rattus norvegicus (rat): Dclk3
- Danio rerio (zebrafish): dclk3

[References]
- Reiner O et al. The evolving doublecortin (DCX) superfamily. BMC Genomics 7:188 (2006) PMID:16869982
